(Gal)2(GlcA)1(Xyl)1(Ser)1 (cpd21608) in ModelSEED biochemistry

KEGG G00157

Formed in:
- UDPglucuronate + (Gal)2(Xyl)1(Ser)1 <=> UDP + (Gal)2(GlcA)1(Xyl)1(Ser)1 (rxn39537)
Consumed in:
- UDP-N-acetyl-D-galactosamine + (Gal)2(GlcA)1(Xyl)1(Ser)1 <=> UDP + (Gal)2(GalNAc)1(GlcA)1(Xyl)1(Ser)1 (rxn39538)
- UDP-N-acetylglucosamine + (Gal)2(GlcA)1(Xyl)1(Ser)1 <=> UDP + (Gal)2(GlcA)1(GlcNAc)1(Xyl)1(Ser)1 (rxn39539)